Caption: Therapeutic implications of key molecular pathways in patients with HR‐positive/HER2‐negative MBC. Drivers of tumor growth and associated therapeutics are shown. − indicates negative; +, positive; AKT, protein kinase B; CDK2, cyclin‐dependent kinase 2; CDK4/6, cyclin‐dependent kinase 4/6; ER, estrogen receptor; HER2, human epidermal growth factor receptor 2; HR, hormone receptor; mTOR, mammalian target of rapamycin; P, phosphorylation; PI3K, phosphatidylinositol 3‐kinase; Rb, retinoblastoma
Paper: Personalizing therapies over the course of hormone receptor‐positive/HER2‐negative metastatic breast cancer. Akshara Singareeka Raghavendra, et al. CA Cancer J Clin. 2026 Jan 12;76(1). PMC12794760, F1
Pathway figure: Therapeutic implications of key molecular pathways in patients with HR‐positive/HER2‐negative MBC
